Pathway figure: Mitochondrial FAO
Paper: Mitochondria and Redox Signaling in Steatohepatitis. E. Matthew Morris, et al. Antioxid Redox Signal. 2011 Jul 15;15(2):485-504. PMC3118705, F7

Caption: Mitochondrial FAO. The mitochondria represents the site of the majority of oxidation of cellular fatty acids, as acyl-CoAs, and the entry and initiation of fatty acid metabolism is controlled by the activity of CPT. Reduced expression and activity observed in steatohepatitis limits mitochondrial FAO and perpetuates excess cellular lipid levels. Fatty acids within the mitochondria undergo β-oxidation through a 4-enzyme pathway that produces acetyl-CoA and a 2-carbon shortened acyl-CoA that can undergo further oxidation. The produced reducing equivalents are utilized by the ETC, whereas the acetyl-CoA enters the TCA cycle resulting in the production of CO2 and additional reducing equivalents or reduced to produce ketone bodies. Decreased functioning of the enzymes of β-oxidation by oxidative modification or genetic manipulation has been shown to result in increased steatosis and is present in progressive steatohepatitis. KO, knockout.
